MNXR123727: reaction in the MetaNetX namespace

Reaction: 19-hydroxytestosterone + an oxidized flavin + H2O = testosterone + a reduced flavin + O2
Not balanced or not checked.
Compounds:
- 19-hydroxytestosterone (MNXM1104220; chebi:798), C19H28O3, charge 0, SMILES C[C@]12CC[C@H]3[C@@H](CCC4=CC(=O)CC[C@@]43CO)[C@@H]1CC[C@@H]2O
- an oxidized flavin (MNXM729100; chebi:60531), C12H8N4O2*, charge -1, SMILES [*]N1C2=CC(C)=C(C)C=C2N=C2C(=O)[N-]C(=O)N=C21
- H2O (WATER; mnx:WATER), H2O, charge 0, SMILES [H]O[H]
- testosterone (MNXM1363892; chebi:17347), C19H28O2, charge 0, SMILES C[C@]12CC[C@H]3[C@@H](CCC4=CC(=O)CC[C@@]43C)[C@@H]1CC[C@@H]2O
- a reduced flavin (MNXM728238; chebi:62787), C12H11N4O2*, charge 0, SMILES [*]N1C2=CC(C)=C(C)C=C2NC2=C1NC(=O)NC2=O
- O2 (MNXM735438; chebi:15379), O2, charge 0, SMILES O=O

The same reaction in each source database:
- MetaCyc RXN66-347: testosterone + a reduced [NADPH-hemoprotein reductase] + dioxygen => 19-hydroxytestosterone + an oxidized [NADPH-hemoprotein reductase] + H2O
